Text mining of the figure suggests these Homo sapiens genes: SAV1, MST1, LATS1, LATS2, YAP1
Text mining of the figure suggests these Mus musculus genes: Sav1, Mst1, Lats1, Lats2, Yap1

Caption: Schematic illustration of the proposed mechanism behind mitigation of sunitinib-induced disruption of sarcomere by inhibition of the Hippo pathway (A) Stimulation with sunitinib causes reduction of nuclear localization of YAP1 as well as disruption of sarcomere in iPSC-CM probably through activation of the Hippo pathway. (B) Washout of sunitinib normalizes the activated status of the Hippo pathway and the extent of nuclear localization of YAP1 as well as sarcomere disruption returns to normal level possibly as a result of sarcomere synthesis. (C) XMU-MP-1 is considered to mimic the condition of sunitinib washout as it is an inhibitor of kinase MST1/2. Indeed, XMU-MP-1 suppressed the sunitinib-induced disruption of sarcomere
Paper: Spontaneous recovery from sunitinib-induced disruption of sarcomere in human iPSC-cardiomyocytes and possible involvement of the Hippo pathway. Toshikatsu Matsui, et al. BMC Pharmacol Toxicol. 2021;22:55. PMC8493690, F5
Pathway figure: Spontaneous recovery from sunitinib-induced disruption of sarcomere in human iPSC-cardiomyocytes and possible involvement of the Hippo pathway
